Automatic matches of the figure's words to Homo sapiens gene names (unchecked): PGF, VEGFD, HMOX1, VEGFA, VEGFC, VEGFB, HIF1A, MAPK3, MAPK1

Caption: In vitro, we observed that there existed a VEGF-Nrf2 positive feed back loop in mice BMECs. VEGF activated Nrf2-ARE system via ERK1/2 signaling pathway, in turn, upregulated the expression of itself. Besides, Nrf2 palys an crucial role in the process of angiogenesis and the activator of Nrf2 t-BHQ may also upregulate VEGF expression via Nrf2/HO-1/HIF-1α pathways. Furthermore, knockout of Nrf2 impairs VEGF-induced BMECs migration and angiogenesis ex vivo.
Paper: Interplay between VEGF and Nrf2 regulates angiogenesis due to intracranial venous hypertension. Liwen Li, et al. Sci Rep. 2016;6:37338. PMC5116754, F6
Pathway figure: Interplay between VEGF and Nrf2 regulates angiogenesis due to intracranial venous hypertension
